Organism: Listeria innocua serovar 6a (strain ATCC BAA-680 / CLIP 11262)

Member: Phosphatidylglycerol--prolipoprotein diacylglyceryl transferase, gene lgt (lin2625), UniProt Q928B1, EC 2.5.1.145
  L-cysteinyl-[prolipoprotein] + a 1,2-diacyl-sn-glycero-3-phospho-(1'-sn-glycerol) = an S-1,2-diacyl-sn-glyceryl-L-cysteinyl-[prolipoprotein] + sn-glycerol 1-phosphate + H(+) [RHEA:56712]
  Location: Cell membrane; Multi-pass membrane protein
  Evidence for the pathway: by sequence model

Pathway: lipoprotein biosynthesis (diacylglyceryl transfer) (protein modification) in Listeria innocua serovar 6a (strain ATCC BAA-680 / CLIP 11262).
